MNXR129898: reaction in the MetaNetX namespace

Reaction: 2-Aminobenzoyl-KLR + SVKQ-N-(2,4-dinitrophenyl)ethylenediamine = 2-Aminobenzoyl-KLRSVKQ-N-(2,4-dinitrophenyl)ethylenediamine + H2O
Not balanced or not checked.
Compounds:
- 2-Aminobenzoyl-KLR (MNXM162274; sabiorkM:25697)
- SVKQ-N-(2,4-dinitrophenyl)ethylenediamine (MNXM169185; sabiorkM:25751)
- 2-Aminobenzoyl-KLRSVKQ-N-(2,4-dinitrophenyl)ethylenediamine (MNXM165782; sabiorkM:25553)
- H2O (WATER; mnx:WATER), H2O, charge 0, SMILES [H]O[H]
EC numbers: 3.4.21

The same reaction in each source database:
- SABIO-RK 10632: H2O + 2-Aminobenzoyl-KLRSVKQ-N-(2,4-dinitrophenyl)ethylenediamine = 2-Aminobenzoyl-KLR + SVKQ-N-(2,4-dinitrophenyl)ethylenediamine
